Relations of Homo sapiens TSHZ3 in Comparative Toxicogenomics Database, through Pathway Commons
Gene-to-gene relations here were derived automatically, often by joining two papers through a shared chemical. They need not mean that one gene acts on the other.

TSHZ3 has its expression controlled by NOG [PMID 27188386]; TGFB1 [PMID 30165855].
TSHZ3 is affected by 17beta-estradiol [PMID 30165855, 31614463]; 2,2',4,4'-Tetrabromodiphenyl ether [PMID 19095052]; 2-methylcholine [PMID 21179406]; Arsenic Trioxide [PMID 25258189]; CGP 52608 [PMID 28238834]; Copper [PMID 20971185]; FREE Fe [PMID 20368581]; Iron [PMID 20368581]; N-methyl-4-phenylpyridinium [PMID 24810058]; aflatoxin B1 [PMID 27153756, 30157460]; all-trans-retinoic acid [PMID 21934132, 23724009]; aristolochic acid A [PMID 33212167]; arsenite(3-) [PMID 23974009]; atrazine [PMID 22378314]; benzo[a]pyrene [PMID 27901495]; benzo[a]pyrene diol epoxide I [PMID 20382639]; benzo[e]pyrene [PMID 30157460]; cadmium atom [PMID 35301059]; carbamazepine [PMID 25979313]; cisplatin [PMID 27392435]; dorsomorphin [PMID 27188386]; formaldehyde [PMID 20655997]; methapyrilene [PMID 30157460]; methylmercury chloride [PMID 28001369]; paracetamol [PMID 26690555].
TSHZ3 is affected by succimer [PMID 26378955]; temozolomide [PMID 31758290]; trichostatin A [PMID 24935251, 26272509, 27188386]; valproic acid [PMID 23179753, 29154799]; vorinostat [PMID 27188386].
TSHZ3 is in a complex with RORA.